Pathway figure: Dynamics and functions of distinct PG synthetic enzymes
Paper: Uncovering unappreciated activities and niche functions of bacterial cell wall enzymes. Allison K. Daitch, et al. Curr Biol. ;30(19):R1170-R1175. PMC7930900, F2

Caption: SEDS-bPBP pairs are associated with morphogenetic complexes to direct spatially-regulated PG synthesis, while movement of the aPBPs and LDTs are independent of the division/elongation machinery. Left panel: The importance of LDT activity varies among species. In some organisms, LDT-mediated crosslinking is important in specific regions in a cell, such as during stalk formation or unipolar growth. LDT activity also appears important for resistance to antibiotic treatment. Movement of the aPBPs is diffusive followed by periods of confinement. The bifunctional aPBPs likely act as repair machinery necessary for efficient growth and/or PG synthesis during stress conditions. Middle panel: In almost all bacteria with a cell wall, PG synthesis associated with the divisome is carried out by the FtsW-FtsI enzyme pair. The movement of FtsW-FtsI is bidirectional around the short axis of the division plane, directed by treadmilling of FtsZ filaments. The conserved activation pathway for FtsW-FtsI likely requires the divisome proteins FtsA, FtsK, FtsN, and FtsQLB. Right panel: In many rod-shaped organisms, RodA-PBP2 synthesize PG for elongation and are regulated by elongasome proteins, notably MreC. The elongation machinery moves bidirectionally about the circumference of the short axis of the cell but, unlike the divisome, movement is directed by PG synthesis rather than MreB dynamics.
